Kinetic measurements of one enzymatic reaction
Pseudomonas denitrificans: hydrogenobyrinic acid a,c-diamide synthase (glutamine-hydrolysing) (EC 6.3.5.9), cobB (P21632). Source: Purification and characterization of cobyrinic acid a,c-diamide synthase from Pseudomonas denitrificans (PMID 2172209).
  forward direction; cofactor Mg2+; recombinant; pH 7.6, 30 °C; concentration(Hydrogenobyrinate c-monoamide) 2e-05 M, Km(NH3) 0.012 M, concentration(Mg2+) 0.005 M, concentration(ATP) 0.002 M

Reaction: ATP + H2O + NH3 + Hydrogenobyrinate c-monoamide <-> ADP + Phosphate + Hydrogenobyrinate a,c diamide (SABIO-RK)